Left side:
- taurocholate (outside): CHEBI:36257; formula C26H44NO7S, charge -1; SMILES C[C@H](CCC(=O)NCCS(=O)(=O)[O-])[C@H]1CC[C@H]2[C@@H]3[C@H](O)C[C@@H]4C[C@H](O)CC[C@]4(C)[C@H]3C[C@H](O)[C@]12C
Right side:
- taurocholate (inside): CHEBI:36257; formula C26H44NO7S, charge -1; SMILES C[C@H](CCC(=O)NCCS(=O)(=O)[O-])[C@H]1CC[C@H]2[C@@H]3[C@H](O)C[C@@H]4C[C@H](O)CC[C@]4(C)[C@H]3C[C@H](O)[C@]12C
Reaction SMILES (left to right): [H][C@@]12C[C@H](O)CC[C@]1(C)[C@@]1([H])C[C@H](O)[C@@]3(C)[C@@]([H])(CC[C@]3([H])[C@H](C)CCC(=O)NCCS(=O)(=O)[O-])[C@]1([H])[C@H](O)C2>>[H][C@@]12C[C@H](O)CC[C@]1(C)[C@@]1([H])C[C@H](O)[C@@]3(C)[C@@]([H])(CC[C@]3([H])[C@H](C)CCC(=O)NCCS(=O)(=O)[O-])[C@]1([H])[C@H](O)C2
Status: approved, transport across a membrane, chemically balanced.

Enzymes curated in Swiss-Prot (30 proteins, 7 organisms):
- Homo sapiens (Human): SLCO1B3-SLCO1B7, SLCO1B3-SLCO1B7 readthrough transcript protein (F5H094; experimental; PMID:31509437); SLCO2B1, Solute carrier organic anion transporter family member 2B1 (O94956; curator inference; PMID:14610227, PMID:29871943); SLCO1A2, Solute carrier organic anion transporter family member 1A2 (P46721; experimental; PMID:7557095, PMID:19129463); SLC51A, Organic solute transporter subunit alpha (Q86UW1; experimental; PMID:16317684, PMID:41606314, PMID:41606328); SLC51B, Organic solute transporter subunit beta (Q86UW2; experimental; PMID:16317684, PMID:41606314, PMID:41606328); SLCO4A1, Solute carrier organic anion transporter family member 4A1 (Q96BD0; physiological direction left-to-right; experimental; PMID:11316767); SLCO1B3, Solute carrier organic anion transporter family member 1B3 (Q9NPD5; experimental; PMID:17412826, PMID:19129463); SLCO3A1, Solute carrier organic anion transporter family member 3A1 (Q9UIG8; physiological direction right-to-left; experimental; PMID:30063921); SLCO1B1, Solute carrier organic anion transporter family member 1B1 (Q9Y6L6; experimental; PMID:10358072, PMID:10601278, PMID:12196548, PMID:17412826, PMID:19129463)
- Leucoraja erinaceus (Little skate) (Raja erinacea): slc51b, Organic solute transporter subunit beta (Q90YM4; by similarity); slc51a, Organic solute transporter subunit alpha (Q90YM5; experimental; PMID:11470901)
- Mus musculus (Mouse): Slc51b, Organic solute transporter subunit beta (Q80WK2; experimental; PMID:16317684, PMID:17650074, PMID:22535958); Slco2b1, Solute carrier organic anion transporter family member 2B1 (Q8BXB6; curator inference; PMID:31123035); Slco4a1, Solute carrier organic anion transporter family member 4A1 (Q8K078; physiological direction left-to-right; by similarity); Slc51a, Organic solute transporter subunit alpha (Q8R000; experimental; PMID:16317684, PMID:17650074, PMID:22535958, PMID:18292224); Slco3a1, Solute carrier organic anion transporter family member 3A1 (Q8R3L5; physiological direction right-to-left; by similarity); Slco1a5, Solute carrier organic anion transporter family member 1A5 (Q91YY5; by similarity); Slco1a4, Solute carrier organic anion transporter family member 1A4 (Q9EP96; by similarity); Slco1b2, Solute carrier organic anion transporter family member 1B2 (Q9JJL3; by similarity)
- Rattus norvegicus (Rat): Slco1a4, Solute carrier organic anion transporter family member 1A4 (O35913; curator inference; PMID:19129463); Slco1a5, Solute carrier organic anion transporter family member 1A5 (O88397; experimental; PMID:11093941, PMID:9712861, PMID:19129463); Slco4a1, Solute carrier organic anion transporter family member 4A1 (Q99N01; physiological direction left-to-right; experimental; PMID:11316767); Slco3a1, Solute carrier organic anion transporter family member 3A1 (Q99N02; physiological direction right-to-left; by similarity); Slco2b1, Solute carrier organic anion transporter family member 2B1 (Q9JHI3; curator inference; PMID:10973807); Slco1b2, Solute carrier organic anion transporter family member 1B2 (Q9QZX8; curator inference; PMID:19129463)
- Bos taurus (Bovine): SLC51B, Organic solute transporter subunit beta (A0JNM1; by similarity); SLC51A, Organic solute transporter subunit alpha (Q3T124; by similarity); SLCO3A1, Solute carrier organic anion transporter family member 3A1 (Q8HYW2; physiological direction right-to-left; by similarity)
- Danio rerio (Zebrafish) (Brachydanio rerio): slc51a, Organic solute transporter subunit alpha (Q66I08; by similarity)
- Xenopus tropicalis (Western clawed frog) (Silurana tropicalis): slc51a, Organic solute transporter subunit alpha (A9ULC7; by similarity)

Literature: PMID:7557095, PMID:11093941, PMID:16317684, PMID:10358072, PMID:31509437, PMID:12196548, PMID:11470901, PMID:22535958, PMID:11159893, PMID:9712861, PMID:17650074, PMID:17412826, PMID:10601278

These participants make up RHEA:71703: taurocholate(out) = taurocholate(in)
Cross-references: Reactome R-HSA-192315.3; Reactome R-HSA-194079.4; Reactome R-HSA-194083.5; Reactome R-HSA-194130.5; Reactome R-HSA-9733964.2
